Pathway: glycine biosynthesis
Organism: Idiomarina loihiensis (strain ATCC BAA-735 / DSM 15497 / L2-TR)

Class: Amino-acid biosynthesis

Sub-pathway: glycine from L-serine
Step 1 of 1: Serine hydroxymethyltransferase, gene glyA (IL1872), UniProt Q5QXT4, EC 2.1.2.1
  (6R)-5,10-methylene-5,6,7,8-tetrahydrofolate + glycine + H2O = (6S)-5,6,7,8-tetrahydrofolate + L-serine [RHEA:15481]
  Cofactors: pyridoxal 5'-phosphate
  Location: Cytoplasm
  Evidence for the pathway: by sequence model
